SLC35A2 (Homo sapiens): relations recorded in Comparative Toxicogenomics Database
Gene-to-gene relations here were derived automatically, often by joining two papers through a shared chemical. They need not mean that one gene acts on the other.

SLC35A2 has its expression controlled by INS [PMID 28628672].
SLC35A2 is affected by 3-isobutyl-1-methyl-7H-xanthine [PMID 28628672]; CGP 52608 [PMID 28238834]; Zinc deficiency [PMID 18593933]; amiodarone [PMID 19774075]; benzo[a]pyrene [PMID 27901495]; bisphenol F [PMID 28628672]; crocidolite asbestos [PMID 29523930]; dexamethasone [PMID 28628672]; doxorubicin [PMID 29803840]; indometacin [PMID 28628672]; isotretinoin [PMID 20436886]; lead(0) [PMID 19921347]; methotrexate [PMID 24449571]; nickel atom [PMID 25583101]; ozone [PMID 35430440]; quercetin [PMID 21632981]; thapsigargin [PMID 22378314]; valproic acid [PMID 25979313].
SLC35A2 is in a complex with RORA.